Left side:
- (3R)-citramalate [D-citramalate(2−)] (inside): CHEBI:30934; formula C5H6O5, charge -2; SMILES C[C@@](O)(CC(=O)[O-])C(=O)[O-]
- sulfate (outside): CHEBI:16189; formula O4S, charge -2; SMILES O=S(=O)([O-])[O-]
Right side:
- (3R)-citramalate [D-citramalate(2−)] (outside): CHEBI:30934; formula C5H6O5, charge -2; SMILES C[C@@](O)(CC(=O)[O-])C(=O)[O-]
- sulfate (inside): CHEBI:16189; formula O4S, charge -2; SMILES O=S(=O)([O-])[O-]
Reaction SMILES (left to right): C[C@@](O)(CC(=O)[O-])C(=O)[O-].O=S(=O)([O-])[O-]>>C[C@@](O)(CC(=O)[O-])C(=O)[O-].O=S(=O)([O-])[O-]
Status: approved, transport across a membrane, chemically balanced.

Enzymes curated in Swiss-Prot (8 proteins, 6 organisms):
- Homo sapiens (Human): SLC25A14, Brain mitochondrial carrier protein 1 (O95258; experimental; PMID:31356773); SLC25A30, Kidney mitochondrial carrier protein 1 (Q5SVS4; experimental; PMID:31356773)
- Macaca fascicularis (Crab-eating macaque) (Cynomolgus monkey): SLC25A30, Kidney mitochondrial carrier protein 1 (Q8HXE3; by similarity)
- Mus musculus (Mouse): Slc25a30, Kidney mitochondrial carrier protein 1 (Q9CR58; by similarity); Slc25a14, Brain mitochondrial carrier protein 1 (Q9Z2B2; by similarity)
- Rattus norvegicus (Rat): Slc25a30, Kidney mitochondrial carrier protein 1 (Q5PQM9; by similarity)
- Xenopus laevis (African clawed frog): slc25a30, Kidney mitochondrial carrier protein 1 (Q6GQ22; by similarity)
- Xenopus tropicalis (Western clawed frog) (Silurana tropicalis): slc25a30, Kidney mitochondrial carrier protein 1 (Q5XGI1; by similarity)

Literature: PMID:31356773

These participants make up RHEA:73227: (3R)-citramalate(in) + sulfate(out) = (3R)-citramalate(out) + sulfate(in)
Specific form of: a dicarboxylate(in) + sulfate(out) = a dicarboxylate(out) + sulfate(in) (RHEA:76595)
